Organism: Mus musculus
Source: MouseCyc (gene list; steps from MetaCyc)

Reaction steps:
1. IMP + H2O + NAD+ <=> XMP + NADH + H+ (EC 1.1.1.205)
2. XMP + H2O => xanthosine + phosphate (EC 3.1.3.5)
3. xanthosine + phosphate <=> xanthine + α-D-ribose-1-phosphate (EC 2.4.2.1)
4. xanthine + NAD+ + H2O <=> urate + NADH + H+ (EC 1.17.1.4)
5. GMP + H2O => guanosine + phosphate (EC 3.1.3.5)
6. guanosine + phosphate <=> guanine + α-D-ribose-1-phosphate (EC 2.4.2.15, 2.4.2.1)
7. H+ + H2O + guanine => xanthine + ammonium (EC 3.5.4.3)
8. AMP + H2O => adenosine + phosphate (EC 3.1.3.5; location: periplasm (sensu Gram-negative Bacteria), cytosol)
9. adenosine + H2O + H+ => inosine + ammonium (EC 3.5.4.4)
10. inosine + phosphate <=> hypoxanthine + α-D-ribose-1-phosphate (EC 2.4.2.1)
11. hypoxanthine + NAD+ + H2O => xanthine + NADH + H+ (EC 1.17.1.4)

Genes (23): Ampd2, Ampd1, Ampd3, Ada, Adad1, Adarb1, Adad2, Xdh, Nt5c3b, Nt5dc3, Nt5dc1, Nt5c1a, Nt5m, Nt5c, Entpd3, Nt5c2, Nt5dc2, Nt5c1b, Nt5e, Nt5c3, Gda, Pnp, Pnp2

This is the pathway purine nucleotides degradation II (aerobic)

Identifier: PWY-6353
Synonyms: purine nucleotides catabolism
Pathway class: Purine Nucleotide Degradation
Sub-pathways: inosine 5'-phosphate degradation; guanosine nucleotides degradation III; adenosine nucleotides degradation II
Expected taxonomic range: Opisthokonta; Archaea; Bacteria
Key reactions: guanosine phosphorylase; xanthosine phosphorylase; xanthine dehydrogenase; hypoxanthine dehydrogenase; inosine phosphorylase; adenosine deaminase
References: PMID 1576959, 15919000, 18600501, 10601204, 8376322, 6262603, 19436671, 15963349, 18649082, 15218545, 8226898, 16176880, 18513323, 11150394, 19060149, 14725335, 11344136, 17520339, 12180982, 786256, 1918135, 10986234

Summary (from the reference record of this pathway):
General Background

This pathway depicts the degradation of purine nucleotides to purine nucleosides, purine bases, and urate. Further degradation is shown in the pathway llink. Purine degradation plays an important role in nitrogen metabolism in most organisms. The pathway in vertebrates is discussed below. Fungi, bacteria and archaea can utilize some of the intermediates in this pathway and the linked pathway as sole sources of nitrogen, or nitrogen and carbon ( [PMID 19060149, 11344136, 8376322] and reviewed in [PMID 786256].

In Escherichia coli exogenous purine nucleosides and purine bases are converted to nucleotides via salvage pathways. Although all of the enzymes of the pathway shown here are present in this organism, aerobic purine degradation is incomplete and does not progress past (S)-(+)-allantoin or allantoate formation, and this catabolism does not suffice as a source of nitrogen under aerobic growth conditions [PMID 10986234]. However, (S)-(+)-allantoin can be degraded anaerobically [PMID 10601204]. See pathways purine ribonucleosides degradation, purine deoxyribonucleosides degradation I and allantoin degradation IV (anaerobic).

The pathways of biosynthesis and degradation of mammalian purine and pyrimidine bases, nucleosides and nucleotides were elucidated in the 1950s and 1960s. Much work in the 1970s and 1980s focused on inborn errors of purine metabolism, although the regulation of purine nucleotide synthesis and the metabolism of purine bases and nucleosides were also studied. More recent work on purine and pyrimidine metabolism using genomics, proteiomics and metabolomics is likely to impact several areas of clinical research including studies of a possible role for high levels of soluble urate in cardiovascular diseases; the development of purine and pyrimidine analogs for the chemotherapy of cancer and autoimmune diseases as well for antiviral and antiparasitic drugs; and the development of urate-lowering drugs for the treatment of gout. Reviewed in [PMID 18600501] and [PMID 16176880].

About This Pathway

In mammals both purine ribonucleotide and purine deoxyribonucleotide monophosphates are degraded similarly using a final common pathway. The degradation reactions of purine ribonucleotide monophosphates are shown here as in [PMID 6262603, 17520339, 1576959] and [PMID 11150394]. Purine degradation in higher plants is very similar. However, plants contain an enzyme, guanosine deaminase (EC 3.5.4.15) that is not present in vertebrates [PMID 14725335]. The plant pathway is shown in purine nucleotides degradation I (plants).

Related pathways of eukaryotic purine de novo biosynthesis and purine salvage (reutilization) are shown in pathways superpathway of purine nucleotides de novo biosynthesis I, adenosine nucleotides degradation II and xanthine and xanthosine salvage. Rodent studues have demonstrated the catabolism of dietary purines by epithelial cells lining the gastrointestinal tract. These cells coexpress key purine catabolic enzymes [PMID 1918135].

The first step in degradation involves hydrolysis of purine ribonucleotides to ribonucleosides by 5'-nucleotidase (EC 3.1.3.5). As stated in [PMID 6262603] this step can also be catalyzed by non-specific phosphatases such as EC 3.1.3.2 (not shown). AMP is deaminated to IMP (EC 3.5.4.6). Ribonucleosides are converted to purine bases and α-D-ribose-1-phosphate by phosphorolysis catalyzed by purine nucleoside phosphorylase (EC 2.4.2.1). adenosine is deaminated to inosine (EC 3.5.4.4), and guanine is deaminated to xanthine (EC 3.5.4.3). hypoxanthine is converted to xanthine, which is then converted to urate by the same enzyme, xanthine oxidoreductase (xanthine dehydrogenase EC 1.17.1.4, xanthine oxidase EC 1.17.3.2). This is the rate-limiting enzyme in the pathway. Reviewed in [PMID 6262603, 18513323] and [PMID 19436671]).

Also shown in this pathway is the degradation of XMP, an intermediate in the biosynthesis of GMP from IMP (see pathway superpathway of purine nucleotides de novo biosynthesis I). XMP degradation is included in some pathway diagrams [PMID 1576959]. XMP has been shown to be a substrate for 5'-nucleotidase EC 3.1.3.5 (reviewed in [PMID 15963349]). xanthosine, in addition to guanosine and inosine, is also a substrate for phosphorolysis by purine nucleoside phosphorylase EC 2.4.2.1 [PMID 12180982] and reviewed in [PMID 15218545]. Unlike the prokaryotic purine nucleoside phosphorylase, adenosine is not a natural substrate for mammalian purine nucleoside phosphorylase (in [PMID 12180982]).

The end product of purine catabolism depends upon the taxon of the organism in question. urate is the end product in humans, hominoid primates (i.e. chimpanzees, gorillas), new world monkeys, birds and reptiles. Higher primates contain a mutational inactivation of the liver enzyme uricase and cannot produce allantoin. allantoin is produced in non-primate mammals and old world monkeys, which produce uricase (see linked pathway urate degradation to allantoin I). Other organisms can also produce and further catabolize allantoin (see the pathway link in urate degradation to allantoin I and subsequent links). In [PMID 18649082] and in [PMID 15919000].

In humans, urate in blood enters the kidney but most is reabsorbed by a renal urate reabsorption system. Only approximately 10% is excreted. Kidney urate transporting systems are still under investigation. Both urate and allantoin are found in the urine of species that produce them (reviewed in [PMID 15919000]).

Abnormalities of the human pathway occur as a result of enzyme deficiencies, enzyme overactivities, and increased turnover of nucleic acids due to certain disorders. Conditions resulting in increased degradation of ATP, or decreased synthesis of ATP, also affect purine nucleotide degradation. After purine nucleotide dephosphorylation, the salvage (reutilization) reactions may be a major regulatory mechanism (reviewed in [PMID 6262603]) (see pathways adenosine nucleotides degradation II and xanthine and xanthosine salvage). The enzymes of the pathway occur in a variety of mammalian tissues. In mice the highest levels of purine catabolic enzymes have been found in the proximal small intestine [PMID 8226898].
